Organism: Caenorhabditis elegans
Source: UbiBrowser, known E3 ligase substrates

Substrates (1):
- unc-10 (Rab-3-interacting molecule unc-10): PMID 30460068

E3 family: F-box
E3 ubiquitin ligase: fbxl-1 (F-box/LRR-repeat protein fbxl-1)
